Pathway figure: Genetic events involved in thyroid tumor initiation and progression
Paper: Role of the Wnt Pathway in Thyroid Cancer. Ana Sastre-Perona, et al. Front Endocrinol (Lausanne). 2012;3:31. PMC3355838, F2
Possible Homo sapiens genes, matched automatically to the figure's text: TSHR, BRAF, PTEN

Caption: Genetic events involved in thyroid tumor initiation and progression. Thyroid cell proliferation depends on the combined activation of cAMP/PKA, MAPK, and PI3K pathways, induced by TSH and other growth factors. Mutations of effectors along these signaling pathways play prominent roles in the pathogenesis of thyroid neoplasia. The figure represents a thyroid epithelial cell with the basal and apical membrane, and shows the tight and adherens junctions (TJ and AJ) between cells in order to form follicular structures. Activating mutations in TSHR or Gαs lead to constitutive activation of the cAMP/PKA pathway and give rise to hyperfunctional adenomas. There is evidence that constitutive activation of the MAPK pathway is required for PTC initiation. Activation of the PI3K/Akt pathway is required for FTC initiation. Finally, deregulation of the p53 pathway and the Wnt/β-catenin pathway is observed in ATC and has more to do with tumor progression.
